Biosynthesis and relationship of shikimic acid to “alternative aspirins” and “vanilloids”
Traditional Herbal Management of Sickle Cell Anemia: Lessons from Nigeria. Sunday J. Ameh, et al. Anemia. 2012;2012:607436. PMC3502758, F2

Biosynthesis and relationship of shikimic acid to “alternative aspirins” and “vanilloids”. The shikimic acid pathway is a key biosynthetic pathway for several phytochemicals known for their medicinal attributes. The Figure illustrates the biosynthesis of shikimic acid from pyruvic acid and erythrose and the relationship between the acid and its byproducts and intermediates, some of which possess aspirin-like effects, like analgesia and desickling of sickled RBCs. Such byproducts/intermediates include salicyclic acid derivatives, vanillin, piperine, capsaicin, and cubebin. Piperine, capsaicin, and cubebin as byproducts of shikimic acid are the likely antisickling agents Niprisan []. It is of note that Ouattara [] had attributed the antisickling properties Fagara zanthoxyloides to divanilloylquinic acids.
